Pathway figure: Mathematical Modelling of p53 Signalling during DNA Damage Response: A Survey
Paper: Mathematical Modelling of p53 Signalling during DNA Damage Response: A Survey. Ján Eliaš, et al. Int J Mol Sci. 2021 Oct;22(19):10590. PMC8508851, F13
Text mining of the figure suggests these Homo sapiens genes: MDM2, ATM, PTEN
Text mining of the figure suggests these Mus musculus genes: Mdm2, Atm, Pten

Caption: Schematics showing positive feedback loops involving p53-Mdm2: the simple negative feedback between p53 and Mdm2 is coupled to (a) a positive undetermined feedback on p53 or (b) a positive feedback loop of autocatalytic ATM. Panel (c): a positive feedback loop of p53-PTEN-Akt-Mdm2 which contains two inhibitory arms which combine to make this pathway “globally” positive.
